Organism: Escherichia coli (strain 55989 / EAEC)

Sub-pathway: N-acetyl-alpha-D-glucosamine 1-phosphate from alpha-D-glucosamine 6-phosphate (route II)
Step 2 of 2: Bifunctional protein GlmU, gene glmU (EC55989_4205), UniProt B7L878, EC 2.7.7.23, 2.3.1.157
  alpha-D-glucosamine 1-phosphate + acetyl-CoA = N-acetyl-alpha-D-glucosamine 1-phosphate + CoA + H(+) [RHEA:13725]
  N-acetyl-alpha-D-glucosamine 1-phosphate + UTP + H(+) = UDP-N-acetyl-alpha-D-glucosamine + diphosphate [RHEA:13509]
  Cofactors: Mg(2+)
  Location: Cytoplasm
  Evidence for the pathway: by sequence model

Sub-pathway: UDP-N-acetyl-alpha-D-glucosamine from N-acetyl-alpha-D-glucosamine 1-phosphate
Step 1 of 1: Bifunctional protein GlmU, gene glmU (EC55989_4205), UniProt B7L878, EC 2.7.7.23, 2.3.1.157
  alpha-D-glucosamine 1-phosphate + acetyl-CoA = N-acetyl-alpha-D-glucosamine 1-phosphate + CoA + H(+) [RHEA:13725]
  N-acetyl-alpha-D-glucosamine 1-phosphate + UTP + H(+) = UDP-N-acetyl-alpha-D-glucosamine + diphosphate [RHEA:13509]
  Cofactors: Mg(2+)
  Location: Cytoplasm
  Function: Catalyzes the last two sequential reactions in the de novo biosynthetic pathway for UDP-N-acetylglucosamine (UDP-GlcNAc). The C-terminal domain catalyzes the transfer of acetyl group from acetyl coenzyme A to glucosamine-1-phosphate (GlcN-1-P) to produce N-acetylglucosamine-1-phosphate (GlcNAc-1-P), which is converted into UDP-GlcNAc by the transfer of uridine 5-monophosphate (from uridine 5-triphosphate), a reaction catalyzed by the N-terminal domain.
  Evidence for the pathway: by sequence model

Pathway: UDP-N-acetyl-alpha-D-glucosamine biosynthesis (nucleotide-sugar biosynthesis) in Escherichia coli (strain 55989 / EAEC).
